Ortholog: PKS chain-length factor (CLF/KS beta)
KEGG ortholog K14246
Symbol: auaD
EC: 2.3.1.-

Reactions catalysed:
  Anthraniloyl-CoA + 2 Malonyl-CoA <=> 2-Methylquinolin-4-ol + 3 CO2 + 3 CoA (R12049)

Pathways:
  Biosynthesis of various antibiotics (map00998)
  Metabolic pathways (map01100)
  Biosynthesis of secondary metabolites (map01110)

Modules:
  Aurachin biosynthesis, anthranilate => aurachin A (M00848)

Cross-references:
  COG: COG0304

References:
  Pistorius D et al. Unprecedented anthranilate priming involving two enzymes of the acyl adenylating superfamily in aurachin biosynthesis. J Am Chem Soc 133:12362-5 (2011) doi:10.1021/ja203653w
  Sandmann A et al. A Type II polyketide synthase from the gram-negative Bacterium Stigmatella aurantiaca is involved in Aurachin alkaloid biosynthesis. Angew Chem Int Ed Engl 46:2712-6 (2007) doi:10.1002/anie.200603513
